Intramural Outflow Tract Ventricular Arrhythmia With Preferential Conduction Mimicking a Left Ventricular Summit Origin
Intramural Outflow Tract Ventricular Arrhythmia With Preferential Conduction Mimicking a Left Ventricular Summit Origin. Junji Maeda, et al. JACC Case Rep. 2026 May 06;31(18). PMC13154084, F5

Conceptual Illustration of Preferential Conduction in an Intramural Ventricular Arrhythmia(A) Schematic diagram showing the spatial relationship between the intramural ventricular arrhythmia (VA) origin and two endocardial recording sites: the junction of the left and right coronary cusps (Site 1) and the septal perforator vein (Site 2). (B) Conceptual activation sequence during spontaneous PVC. Site 2, located closer to the VA origin, records earlier activation (52 ms before QRS onset). In contrast, Site 1, positioned farther from the VA origin, demonstrates less prematurity relative to the QRS (35 ms before QRS onset). (C) During pace mapping, the stimulus-to-QRS latency is longest at Site 1, the most remote endocardial site from the breakout point, reflecting conduction through a preferential intramural pathway. ABL = ablation catheter; LAD = left anterior descending artery; LCC = left coronary cusp; PVC = premature ventricular contraction; VA = ventricular arrhythmia
